RAB26 (RAB26, member RAS oncogene family)
Signalling relations curated in SPIKE. Organism: Homo sapiens.

Member of: Rab GTPases (family)
Interacts with: GCH1 (Y2H) [PMID 17145710]